MNXR149588: 10-deoxymethymycin,reduced ferredoxin:oxygen oxidoreductase (neomethymycin-forming)

Reaction: 10-deoxymethymycin + 2 a reduced ferredoxin [iron-sulfur] cluster + 2 H(+) + O2 = neomethymycin + 2 an oxidized ferredoxin [iron-sulfur] cluster + H2O
Mass and charge balanced.
Compounds:
- 10-deoxymethymycin (MNXM1363803; chebi:63307), C25H44NO6, charge 1, SMILES CC[C@H]1OC(=O)[C@H](C)[C@@H](O[C@@H]2O[C@H](C)C[C@H]([NH+](C)C)[C@H]2O)[C@@H](C)C[C@@H](C)C(=O)/C=C/[C@H]1C
- a reduced ferredoxin [iron-sulfur] cluster (MNXM169; metacycM:Reduced-ferredoxins), Fe2S2*8, charge 1, SMILES [*][*][Fe+2]1([*][*])[S-2][Fe+3]([*][*])([*][*])[S-2]1
- H(+) (MNXM1; mnx:PROTON), H, charge 1, SMILES [H+]
- O2 (MNXM735438; chebi:15379), O2, charge 0, SMILES O=O
- neomethymycin (MNXM1364049; chebi:77353), C25H44NO7, charge 1, SMILES C[C@@H]1C[C@H]([NH+](C)C)[C@@H](O)[C@H](O[C@H]2[C@@H](C)C[C@@H](C)C(=O)/C=C/[C@@H](C)[C@@H]([C@@H](C)O)OC(=O)[C@@H]2C)O1
- an oxidized ferredoxin [iron-sulfur] cluster (MNXM178; metacycM:Oxidized-ferredoxins), Fe2S2*8, charge 2, SMILES [*][*][Fe+3]1([*][*])[S-2][Fe+3]([*][*])([*][*])[S-2]1
- H2O (WATER; mnx:WATER), H2O, charge 0, SMILES [H]O[H]
EC numbers: 1.14.15.33 (pikromycin synthase)

The same reaction in each source database:
- KEGG R06462 (10-deoxymethymycin,reduced ferredoxin:oxygen oxidoreductase (neomethymycin-forming)): 10-Deoxymethymycin + 2 Reduced ferredoxin + Oxygen + 2 H+ <=> Neomethymycin + 2 Oxidized ferredoxin + H2O
- MetaCyc RXN-15101: 10-deoxymethymycin + dioxygen + 2 a reduced ferredoxin [iron-sulfur] cluster + 2 H+ => neomethymycin + 2 an oxidized ferredoxin [iron-sulfur] cluster + H2O
